A human signalling or metabolic network element (an asterisk marks a variant)

Definition
UBCH7/8 == PRKN -| PAELR

Steps
1) UBCH7/8 (UBE2L3, UBE2L6) forms a complex with PRKN.
2) PRKN inhibits PAELR (GPR37).

Genes
* UBE2L3; ubiquitin conjugating enzyme E2 L3 (GeneID 7332)
* UBE2L6; ubiquitin conjugating enzyme E2 L6 (GeneID 9246)
* PRKN; parkin RBR E3 ubiquitin protein ligase (GeneID 5071)
* GPR37; G protein-coupled receptor 37 (GeneID 2861)

Name of this network: Parkin-mediated ubiquitination
KEGG network element N01021, Homo sapiens
Type: Reference

Network maps
* Parkinson disease (nt06463)
* Pathways of neurodegeneration (nt06466)

Pathways
* Ubiquitin mediated proteolysis (hsa04120)

References
* Hattori N and Mizuno Y. Twenty years since the discovery of the parkin gene. J Neural Transm (Vienna) 124:1037-1054 (2017) doi:10.1007/s00702-017-1742-7
* Dev KK et al. Part I: parkin-associated proteins and Parkinson's disease. Neuropharmacology 45:1-13 (2003) doi:10.1016/s0028-3908(02)00337-4
* Imai Y et al. An unfolded putative transmembrane polypeptide, which can lead to endoplasmic reticulum stress, is a substrate of Parkin. Cell 105:891-902 (2001) doi:10.1016/s0092-8674(01)00407-x
* Omura T et al. Endoplasmic reticulum stress and Parkinson's disease: the role of HRD1 in averting apoptosis in neurodegenerative disease. Oxid Med Cell Longev 2013:239854 (2013) doi:10.1155/2013/239854
